Regulog: IscR - Moraxellaceae
Species: Moraxellaceae
Database: RegPrecise 3
Biological process: Iron-sulfur cluster biogenesis
Effector: Iron-sulfur cluster redox state
Regulator family: Rrf2
Regulator type: Transcription factor
Regulation mode: activator (repressor)
Genomes: Psychrobacter arcticum 273-4 (7 genes); Acinetobacter sp. ADP1 (7 genes); Psychrobacter sp. PRwf-1 (7 genes); Acinetobacter baumannii AB0057 (7 genes)
Most common sites: AATCTTGACTAAATTACTCGGGATT, AAACTTGACTATTTTAGTCAGGATT, AATCTTGACTAGTTTACTCGGGATT, AAACTTGACTATTTTAGTCGGGATT

Regulated gene orthologs, most conserved first:
- iscR (Iron-sulfur cluster regulator IscR): 4 of 4 genomes (Psyc_1476, ACIAD1405, PsycPRwf_1628, AB57_1857)
- iscS (Cysteine desulfurase (EC 2.8.1.7), IscS subfamily): 4 of 4 genomes (Psyc_1477, ACIAD1404, PsycPRwf_1629, AB57_1856)
- iscA (Iron binding protein IscA for iron-sulfur cluster assembly): 4 of 4 genomes (Psyc_1479, ACIAD1402, PsycPRwf_1631, AB57_1854)
- hscB (Chaperone protein HscB): 4 of 4 genomes (Psyc_1480, ACIAD1400, PsycPRwf_1632, AB57_1853)
- hscA (Chaperone protein HscA): 4 of 4 genomes (Psyc_1481, ACIAD1399, PsycPRwf_1633, AB57_1852)
- fdx (ferredoxin, 2Fe-2S type, ISC system): 4 of 4 genomes (Psyc_1482, ACIAD1398, PsycPRwf_1634, AB57_1851)
- iscU (Iron-sulfur cluster assembly scaffold protein IscU): 2 of 4 genomes (ACIAD1403, AB57_1855)
- nifU (Iron-sulfur cluster assembly scaffold protein IscU): 1 of 4 genomes (Psyc_1478)
